UMODL1-AS1 (Homo sapiens): relations recorded in Comparative Toxicogenomics Database

UMODL1-AS1 is affected by S-(1,2-dichlorovinyl)-L-cysteine [PMID 35811015]; aflatoxin B1 [PMID 30157460]; atrazine [PMID 22378314]; benzo[a]pyrene [PMID 27901495]; lipopolysaccharide [PMID 35811015]; valproic acid [PMID 29154799].